Drug: Dorastine hydrochloride (USAN)
KEGG drug D03893

## Properties
Formula: C20H22ClN3. 2HCl
Exact mass: 411.1036
Mol weight: 412.78

## Efficacy
Antihistaminic

## Targets
HRH1

## Pathways of the targets
Neuroactive ligand-receptor interaction (hsa04080)
Inflammatory mediator regulation of TRP channels (hsa04750)

## Classification
Target-based classification of drugs > G Protein-coupled receptors > Rhodopsin family > Histamine > HRH1

## Cross-references
CAS: 21228-28-4
PubChem: 17397977
LigandBox: D03893
NIKKAJI: J244.520D
